Characterised fungal biosynthetic genes: beticolin 1 (FunBGCs)

Organism: Cercospora sp. JNU001

Genes, in cluster order
- BTG14 (WAU16874.1; 307 aa, +): methyltransferase BTG14

References: PMID 35862137